(1S,2R)-1-C-(indol-3-yl)glycerol 3-phosphate D-glyceraldehyde-3-phosphate-lyase
KEGG reaction R02340

Equation:
Indoleglycerol phosphate <=> Indole + D-Glyceraldehyde 3-phosphate

Compounds:
  D-Glyceraldehyde 3-phosphate (C00118, C3H7O6P)
  Indole (C00463, C8H7N)
  Indoleglycerol phosphate (C03506, C11H14NO6P)

Substrate-product pairs:
  D-Glyceraldehyde 3-phosphate / Indoleglycerol phosphate (RC00700)
  Indole / Indoleglycerol phosphate (RC00701)

Pathways:
  Phenylalanine, tyrosine and tryptophan biosynthesis (map00400)
  Benzoxazinoid biosynthesis (map00402)
  Biosynthesis of various plant secondary metabolites (map00999)
  Metabolic pathways (map01100)
  Biosynthesis of secondary metabolites (map01110)

Modules:
  Benzoxazinoid biosynthesis, indoleglycerol phosphate => DIMBOA-glucoside (M00952)

Enzymes:
  indole-3-glycerol-phosphate lyase (EC 4.1.2.8)
  tryptophan synthase (EC 4.2.1.20)

Orthologs:
  tryptophan synthase alpha chain (trpA, K01695): Arabidopsis TSA1, AT4G02610; E. coli trpA
  tryptophan synthase beta chain (trpB, K01696): Arabidopsis TSB2, AT5G28237, TSB1; E. coli trpB
  tryptophan synthase beta chain (trpB, K06001): Arabidopsis TSBtype2
  indole-3-glycerol-phosphate lyase (BX1, IGL, K13222)

Comment:
  a part of multi-step reaction (ec 4.2.1.20, see R02722, R02340+R00674)

Cross-references:
  RHEA: 14084
